Subunit: RABGAP1L
Organism: Homo sapiens

Complexes listed under this subunit:
- RABGAP1L x3 [PDB; PDB:3hzj]